7-hydroxycoumarin
Sus scrofa, Comparative Toxicogenomics Database, MeSH C031477

Interactions in context:
- 2-aminoacetophenone inhibits the reaction [[CYP2A19 protein results in increased hydroxylation of coumarin] which results in increased chemical synthesis of 7-hydroxycoumarin] (PMID 30599194)
- [CYP2A19 protein results in increased hydroxylation of coumarin] which results in increased chemical synthesis of 7-hydroxycoumarin (PMID 30599194)
- Skatole inhibits the reaction [[CYP2A19 protein results in increased hydroxylation of coumarin] which results in increased chemical synthesis of 7-hydroxycoumarin] (PMID 30599194)
